Relations of Homo sapiens MALINC1 in Comparative Toxicogenomics Database, through Pathway Commons

MALINC1 is affected by 17beta-estradiol [PMID 31614463]; bisphenol A [PMID 31715268]; methylisothiazolinone [PMID 31629900].